MRPS33: innate immunity interactions
Curated in InnateDB. Organism: Homo sapiens.

ZC3H3 interacts with MRPS33 (physical association). anti bait coimmunoprecipitation, epithelial cell, embryonic kidney cell line, PMID 26186194
ZNF707 interacts with MRPS33 (physical association). anti tag coimmunoprecipitation, epithelial cell, embryonic kidney cell line, PMID 26186194